Organism: Haemophilus influenzae (strain 86-028NP)

Member: N-acetyl-D-glucosamine kinase, gene nagK (NTHI0273), UniProt Q4QP08, EC 2.7.1.59
  N-acetyl-D-glucosamine + ATP = N-acetyl-D-glucosamine 6-phosphate + ADP + H(+) [RHEA:17417]
  Evidence for the pathway: by sequence model
Member: Beta-hexosaminidase, gene nagZ (NTHI1132), UniProt Q4QLU8, EC 3.2.1.52
  Hydrolysis of terminal non-reducing N-acetyl-D-hexosamine residues in N-acetyl-beta-D-hexosaminides.
  Location: Cytoplasm
  Evidence for the pathway: by sequence model

Pathway: peptidoglycan recycling (cell wall biogenesis) in Haemophilus influenzae (strain 86-028NP).
